Organism: Homo sapiens
Source: OmniPath curated transcription factor targets

Targets, with the resources that list them (2):
- CHRNA1 (cholinergic receptor nicotinic alpha 1 subunit): CollecTRI, DoRothEA, TRRUST; PMID 17687331
- ICA1 (islet cell autoantigen 1): CollecTRI, ExTRI, SIGNOR; PMID 22447927

Transcription factor: AIRE (autoimmune regulator)
